Reaction: (5R)-5-hydroxy-L-lysine [side 1] = (5R)-5-hydroxy-L-lysine [side 2]
Mass and charge balanced. Transport between compartments.
Compounds:
- (5R)-5-hydroxy-L-lysine (MNXM730023; chebi:58357), C6H15N2O3, charge 1, SMILES [NH3+]C[C@H](O)CC[C@H]([NH3+])C(=O)[O-]

The same reaction in each source database:
- BiGG: Procollagen 5-hydroxy-L-lysine [model boundary] = Procollagen 5-hydroxy-L-lysine [extracellular]
- BiGG: Procollagen 5-hydroxy-L-lysine [extracellular] = Procollagen 5-hydroxy-L-lysine [cytosol]
- VMH: erythro-5-hydroxy-L-lysinium(1+) [cytosol] => erythro-5-hydroxy-L-lysinium(1+) [extracellular]

Names: Exchange of Erythro-5-Hydroxy-L-Lysinium; Transport of Erythro-5-Hydroxy-L-Lysinium, Diffusion

Source identifiers: BiGG EX_pcollg5hlys_e, BiGG PCOLLG5HLYStd, VMH PCOLLG5HLYStd
MetaNetX MNXR156991
